MIBiG BGC0002638: misaugamycin A, misaugamycin B

Organism: Streptomyces sp. WAC 00631 (NCBI taxon 2203201)
Biosynthetic class: NRPS, Type I
Locus: QHKJ02000004.1, positions 604269-677424. Evidence linking the locus to the compound: Heterologous expression; Gene expression correlated with compound production
Annotation: completeness unknown, quality questionable.

Compounds
misaugamycin A: bioactivity: antibacterial, inhibitor
misaugamycin B: bioactivity: antibacterial, inhibitor

Genes, in cluster order
DMH02_027255 (MCC5036771.1; 593 aa, - strand): ABC transporter ATP-binding protein/permease. predicted role: transport
DMH02_027260 (MCC5036772.1; 623 aa, - strand): ABC transporter ATP-binding protein/permease. predicted role: transport
DMH02_027265 (MCC5036773.1; 240 aa, + strand): L,D-transpeptidase family protein
DMH02_027270 (MCC5036774.1; 647 aa, + strand): ABC transporter ATP-binding protein/permease. predicted role: transport
DMH02_027275 (MCC5036775.1; 362 aa, - strand): NAD(P)/FAD-dependent oxidoreductase. predicted role: biosynthetic, additional; domains Pyr_redox_2, DAO
DMH02_027280 (MCC5036776.1; 140 aa, + strand): secondary thiamine-phosphate synthase enzyme YjbQ
DMH02_027285 (70 aa, - strand): helix-turn-helix domain-containing protein
DMH02_027290 (MCC5036777.1; 164 aa, - strand): Lrp/AsnC family transcriptional regulator. predicted role: regulatory
DMH02_027295 (MCC5036778.1; 446 aa, - strand): HAMP domain-containing protein. predicted role: regulatory
DMH02_027300 (MCC5036779.1; 217 aa, - strand): response regulator transcription factor. predicted role: regulatory
DMH02_027305 (MCC5036780.1; 948 aa, - strand): AAA family ATPase. predicted role: regulatory
DMH02_027310 (MCC5036781.1; 331 aa, + strand): ParB N-terminal domain-containing protein
DMH02_027315 (MCC5036782.1; 653 aa, + strand): ABC transporter ATP-binding protein/permease. predicted role: transport
DMH02_027320 (952 aa, + strand): amino acid adenylation domain-containing protein. predicted role: biosynthetic; domain order Condensation_Starter - AMP-binding
DMH02_027325 (563 aa, + strand): condensation domain-containing protein. predicted role: biosynthetic, additional; domain order PCP - Cglyc
DMH02_027330 (MCC5036783.1; 1084 aa, + strand): amino acid adenylation domain-containing protein. predicted role: biosynthetic; domain order AMP-binding - PCP - Epimerization - TIGR01720 - NRPS-COM_Cterm
DMH02_027335 (MCC5036784.1; 1542 aa, + strand): amino acid adenylation domain-containing protein. predicted role: biosynthetic; domain order NRPS-COM_Nterm - Cglyc - AMP-binding - PCP - Epimerization - TIGR01720 - NRPS-COM_Cterm
DMH02_027340 (MCC5036785.1; 4643 aa, + strand): amino acid adenylation domain-containing protein. predicted role: biosynthetic; domain order NRPS-COM_Nterm - Cglyc - AMP-binding - PCP - Epimerization - TIGR01720 - Cglyc - AMP-binding - PCP - Epimerization - TIGR01720 - Cglyc - AMP-binding - PCP - Epimerization - TIGR01720 - NRPS-COM_Cterm
DMH02_027345 (MCC5036786.1; 2235 aa, + strand): amino acid adenylation domain-containing protein. predicted role: biosynthetic; domain order NRPS-COM_Nterm - Cglyc - AMP-binding - PCP - X - AMP-binding - Thioesterase
DMH02_027350 (MCC5036787.1; 75 aa, + strand): MbtH family protein. predicted role: biosynthetic, additional
DMH02_027355 (MCC5036788.1; 440 aa, + strand): cation:proton antiporter. predicted role: transport
DMH02_027360 (MCC5036789.1; 500 aa, + strand): tryptophan 7-halogenase. predicted role: biosynthetic, additional; domains Trp_halogenase
DMH02_027365 (MCC5036790.1; 393 aa, + strand): cytochrome P450. predicted role: biosynthetic, additional; domains p450
DMH02_027370 (MCC5036791.1; 410 aa, + strand): cytochrome P450. predicted role: biosynthetic, additional; domains p450
DMH02_027375 (MCC5036792.1; 92 aa, + strand): ferredoxin. predicted role: other
DMH02_027380 (MCC5036793.1; 406 aa, - strand): transposase. predicted role: other
tnpA (DMH02_027385, MCC5036794.1; 140 aa, - strand): IS200/IS605 family transposase
DMH02_027390 (MCC5036795.1; 107 aa, + strand): acyl carrier protein. predicted role: biosynthetic, additional; domain order PCP
DMH02_027395 (MCC5036796.1; 459 aa, + strand): AMP-binding protein. predicted role: biosynthetic, additional; domain order AMP-binding
DMH02_027400 (MCC5036797.1; 257 aa, + strand): phosphosulfolactate synthase
DMH02_027405 (MCC5036798.1; 134 aa, + strand): VOC family protein
DMH02_027410 (MCC5036799.1; 357 aa, - strand): alpha-hydroxy-acid oxidizing protein
hppD (DMH02_027415, MCC5036800.1; 366 aa, - strand): 4-hydroxyphenylpyruvate dioxygenase. EC 1.13.11.27
DMH02_027420 (MCC5036801.1; 452 aa, + strand): PLP-dependent aminotransferase family protein. predicted role: biosynthetic, additional; domain order Aminotran_1_2
DMH02_027425 (MCC5036802.1; 320 aa, + strand): prephenate dehydrogenase
DMH02_027430 (MCC5036803.1; 193 aa, + strand): hypothetical protein
DMH02_027435 (MCC5036804.1; 473 aa, + strand): peptidoglycan-binding protein
DMH02_027440 (MCC5036805.1; 251 aa, + strand): ABC transporter ATP-binding protein. predicted role: transport

Assembly line
Modules named Unk have no recorded position, so they may be out of order or listed twice.
Module Unk01 on DMH02_027330 (NRPS type1): adenylation selecting 4-hydroxyphenylglycine [Sequence-based prediction; Mass spectrometry]
Module Unk02 on DMH02_027330 (NRPS type1): adenylation selecting tryptophan [Sequence-based prediction; Mass spectrometry]
Module Unk03 on DMH02_027335 (NRPS type1): adenylation selecting 4-hydroxyphenylglycine [Sequence-based prediction; Mass spectrometry]
Module Unk04 on DMH02_027340 (NRPS type1): adenylation selecting 4-hydroxyphenylglycine [Sequence-based prediction; Mass spectrometry]
Module Unk05 on DMH02_027340 (NRPS type1): adenylation selecting 4-hydroxyphenylglycine [Sequence-based prediction; Mass spectrometry]
Module Unk06 on DMH02_027340 (NRPS type1): adenylation selecting 4-hydroxyphenylglycine [Sequence-based prediction; Mass spectrometry]
Module Unk07 on DMH02_027345 (NRPS type1): adenylation selecting 4-hydroxyphenylglycine [Sequence-based prediction; Mass spectrometry]

References: PMID 35647273